A compound

Properties
- Formula: C19H41NO3S
- Exact mass: 363.2807
- Mol weight: 363.5987

The compound described above: Zwittergent 3-14
KEGG compound C11216

Cross-references
- CAS: 14933-09-6
- PubChem: 13396
- ChEBI: 10129
- NIKKAJI: J241.348E
